Pathway figure: DNA damage response pathway (DDR)
Paper: Radio-Resistance and DNA Repair in Pediatric Diffuse Midline Gliomas. Henriette Pedersen, et al. Cancers (Basel). 2020 Oct;12(10):2813. PMC7600397, F4
Automatic matches of the figure's words to Homo sapiens gene names (unchecked): RAD50, H2AX, BRCA1, XRCC1, POLB, ATM, ATR, WEE1

Caption: DNA damage response pathway (DDR). In response to DNA damage, which can be induced by the exposure to either endogenous or exogenous factors, cells activate DDR. Depending on the extent and type of DNA damage (single-strand DNA break (SSB) versus double-strand DNA break (DSB)), the DDR can trigger cell cycle arrest, apoptosis, cellular senescence, or DNA repair. A number of DDR components have been successfully targeted in pre-clinical settings.
